Equation: 2 cob(II)alamin + reduced [electron-transfer flavoprotein] + 2 ATP = 2 adenosylcob(III)alamin + 2 triphosphate + oxidized [electron-transfer flavoprotein] + 3 H(+)
Left side:
- 2 x cob(II)alamin: CHEBI:16304; formula C62H88CoN13O14P, charge 0; SMILES CC1=C2N3[C@@H]4[C@H](CC(N)=O)[C@@]2(C)CCC(=O)NC[C@@H](C)OP(=O)([O-])O[C@H]2[C@@H](O)[C@H](O[C@@H]2CO)n2c[n+](c5cc(C)c(C)cc52)[Co-3]325[N+]3=C1[C@@H](CCC(N)=O)C(C)(C)C3=CC1=[N+]2C(=C(C)C2=[N+]5[C@]4(C)[C@@](C)(CC(N)=O)[C@@H]2CCC(N)=O)[C@@](C)(CC(N)=O)[C@@H]1CCC(N)=O
- 2 x ATP [ATP(4−)]: CHEBI:30616; formula C10H12N5O13P3, charge -4; SMILES Nc1ncnc2c1ncn2[C@@H]1O[C@H](COP(=O)([O-])OP(=O)([O-])OP(=O)([O-])[O-])[C@@H](O)[C@H]1O
- reduced [electron-transfer flavoprotein]: GENERIC:10686; reactive part FADH2 (CHEBI:58307)
Right side:
- 2 x adenosylcob(III)alamin [cobamamide]: CHEBI:18408; formula C72H100CoN18O17P, charge 0; SMILES CC1=C2N3[C@@H]4[C@H](CC(N)=O)[C@@]2(C)CCC(=O)NC[C@@H](C)OP(=O)([O-])O[C@H]2[C@@H](O)[C@H](O[C@@H]2CO)n2c[n+](c5cc(C)c(C)cc52)[Co-3]325(C[C@H]3O[C@@H](n6cnc7c(N)ncnc76)[C@H](O)[C@@H]3O)[N+]3=C1[C@@H](CCC(N)=O)C(C)(C)C3=CC1=[N+]2C(=C(C)C2=[N+]5[C@]4(C)[C@@](C)(CC(N)=O)[C@@H]2CCC(N)=O)[C@@](C)(CC(N)=O)[C@@H]1CCC(N)=O
- 2 x triphosphate [triphosphate(5−)]: CHEBI:18036; formula O10P3, charge -5; SMILES O=P([O-])([O-])OP(=O)([O-])OP(=O)([O-])[O-]
- oxidized [electron-transfer flavoprotein]: GENERIC:10685; reactive part FAD (CHEBI:57692)
- 3 x H(+) [hydron]: CHEBI:15378; formula H, charge 1; SMILES [H+]
Reaction SMILES (left to right): [H][C@]12[C@H](CC(N)=O)[C@@]3(C)CCC(=O)NC[C@@H](C)OP(=O)([O-])O[C@H]4[C@@H](O)[C@H](O[C@@H]4CO)N4/C=[N+](\C5=CC(C)=C(C)C=C54)[Co-3]456N1/C3=C(/C)C1=[N+]4/C(=C\C3=[N+]5/C(=C(/C)C4=[N+]6[C@]2(C)[C@@](C)(CC(N)=O)[C@@H]4CCC(N)=O)[C@@](C)(CC(N)=O)[C@@H]3CCC(N)=O)C(C)(C)[C@@H]1CCC(N)=O.[H][C@]12[C@H](CC(N)=O)[C@@]3(C)CCC(=O)NC[C@@H](C)OP(=O)([O-])O[C@H]4[C@@H](O)[C@H](O[C@@H]4CO)N4/C=[N+](\C5=CC(C)=C(C)C=C54)[Co-3]456N1/C3=C(/C)C1=[N+]4/C(=C\C3=[N+]5/C(=C(/C)C4=[N+]6[C@]2(C)[C@@](C)(CC(N)=O)[C@@H]4CCC(N)=O)[C@@](C)(CC(N)=O)[C@@H]3CCC(N)=O)C(C)(C)[C@@H]1CCC(N)=O.CC1=CC2=C(C=C1C)N(C[C@H](O)[C@H](O)[C@H](O)COP(=O)([O-])OP(=O)([O-])OC[C@H]1O[C@@H](N3C=NC4=C3N=CN=C4N)[C@H](O)[C@@H]1O)C1=C(N2)C(=O)NC(=O)N1.NC1=NC=NC2=C1N=CN2[C@@H]1O[C@H](COP(=O)([O-])OP(=O)([O-])OP(=O)([O-])[O-])[C@@H](O)[C@H]1O.NC1=NC=NC2=C1N=CN2[C@@H]1O[C@H](COP(=O)([O-])OP(=O)([O-])OP(=O)([O-])[O-])[C@@H](O)[C@H]1O>>[H][C@]12[C@H](CC(N)=O)[C@@]3(C)CCC(=O)NC[C@@H](C)OP(=O)([O-])O[C@H]4[C@@H](O)[C@H](O[C@@H]4CO)N4/C=[N+](\C5=CC(C)=C(C)C=C54)[Co-3]456(C[C@H]7O[C@@H](N8/C=N\C9=C8N=CN=C9N)[C@H](O)[C@@H]7O)N1C3=C(C)C1=[N+]4/C(=C\C3=[N+]5/C(=C(/C)C4=[N+]6[C@]2(C)[C@@](C)(CC(N)=O)[C@@H]4CCC(N)=O)[C@@](C)(CC(N)=O)[C@@H]3CCC(N)=O)C(C)(C)[C@@H]1CCC(N)=O.[H][C@]12[C@H](CC(N)=O)[C@@]3(C)CCC(=O)NC[C@@H](C)OP(=O)([O-])O[C@H]4[C@@H](O)[C@H](O[C@@H]4CO)N4/C=[N+](\C5=CC(C)=C(C)C=C54)[Co-3]456(C[C@H]7O[C@@H](N8/C=N\C9=C8N=CN=C9N)[C@H](O)[C@@H]7O)N1C3=C(C)C1=[N+]4/C(=C\C3=[N+]5/C(=C(/C)C4=[N+]6[C@]2(C)[C@@](C)(CC(N)=O)[C@@H]4CCC(N)=O)[C@@](C)(CC(N)=O)[C@@H]3CCC(N)=O)C(C)(C)[C@@H]1CCC(N)=O.O=P([O-])([O-])OP(=O)([O-])OP(=O)([O-])[O-].O=P([O-])([O-])OP(=O)([O-])OP(=O)([O-])[O-].CC1=CC2=C(C=C1C)N(C[C@H](O)[C@H](O)[C@H](O)COP(=O)([O-])OP(=O)([O-])OC[C@H]1O[C@@H](N3C=NC4=C3N=CN=C4N)[C@H](O)[C@@H]1O)C1=NC(=O)[N-]C(=O)C1=N2.[H+].[H+].[H+]
Status: approved, chemically balanced.

Enzymes curated in Swiss-Prot (11 proteins, 11 organisms):
- Bacillus subtilis (strain 168): yvqK (O34899)
- Citrobacter freundii: (P45515)
- Escherichia coli (strain K12): btuR (P0A9H5)
- Escherichia coli O6:H1 (strain CFT073 / ATCC 700928 / UPEC): btuR (P0A9H6)
- Mycobacterium bovis (strain ATCC BAA-935 / AF2122/97): BQ2027_MB1347C (P64804)
- Mycobacterium leprae (strain TN): ML1149 (P53523)
- Mycobacterium tuberculosis (strain ATCC 25618 / H37Rv): Rv1314c (P9WP99)
- Mycobacterium tuberculosis (strain CDC 1551 / Oshkosh): MT1354 (P9WP98)
- Pseudomonas aeruginosa (strain ATCC 15692 / DSM 22644 / CIP 104116 / JCM 14847 / LMG 12228 / 1C / PRS 101 / PAO1): cobO (Q9I472)
- Salmonella typhimurium (strain LT2 / SGSC1412 / ATCC 700720): btuR (P31570)
- Sinorhizobium sp: cobO (P29930)

Literature: PMID:5946606, PMID:19933577, PMID:11148030, PMID:7860601, PMID:10894741, PMID:11408479

Enzyme classification: EC 2.5.1.17, corrinoid adenosyltransferase
Gene Ontology function: GO:0008817 corrinoid adenosyltransferase activity
Cross-references: EcoCyc COBALADENOSYLTRANS-RXN; MetaCyc COBALADENOSYLTRANS-RXN; KEGG R01492
Comment: Multistep reaction: RHEA:56788 + RHEA:56792 + RHEA:56796
Rhea entry RHEA:28671.
